HSP12 (SGD:S000001880)
GO-CAM causal activity model. Organism: Saccharomyces cerevisiae S288C.

Annotated activities:
- HSP12 has lipid binding [direct assay: PMID 20797624]
- HSP12 acts in plasma membrane organization [mutant phenotype: PMID 20797624]
- HSP12 acts in cellular response to osmotic stress [mutant phenotype: PMID 20797624]
- HSP12 acts in cell adhesion [direct assay: PMID 11816034]
- HSP12 acts in cellular response to oxidative stress [mutant phenotype: PMID 20797624]
- HSP12 acts in cellular response to heat [mutant phenotype: PMID 20797624]
Other statements:
- HSP12 (located in cytoplasm) [high throughput direct assay: PMID 14562095]
- HSP12 (located in cytosol) [direct assay: PMID 20797624]
- HSP12 (located in endosome) [direct assay: PMID 20797624]
- HSP12 (located in nucleus) [high throughput direct assay: PMID 14562095]
- HSP12 (located in plasma membrane) [direct assay: PMID 20797624]